Nitrogen Containing Glucoside Degradation (MetaCyc pathway class)

ModelSEED biochemistry holds 62 reactions in this class.

Broader classes: Nitrogen Containing Secondary Compound Degradation; Secondary Metabolite Degradation; Degradation/Utilization/Assimilation

Narrower classes: Cyanogenic Glucoside Degradation; Glucosinolate Activation

Pathways whose reactions all fall in this class (13):
- amygdalin and prunasin degradation (4 reactions)
- aromatic  glucosinolate activation (5 reactions)
- dhurrin degradation (2 reactions)
- glucosinolate activation (8 reactions)
- indole glucosinolate activation (herbivore attack) (19 reactions)
- indole glucosinolate activation (intact plant cell) (17 reactions)
- indole-3-acetate biosynthesis V (bacteria and fungi) (1 reactions)
- linamarin degradation (2 reactions)
- linustatin bioactivation (4 reactions)
- lotaustralin degradation (2 reactions)
- neolinustatin bioactivation (3 reactions)
- taxiphyllin bioactivation (1 reactions)
- vicianin bioactivation (2 reactions)